RHEA:79335: cinnamyl alcohol + 2 Fe(III)-[cytochrome c] = cinnamaldehyde + 2 Fe(II)-[cytochrome c] + 2 H(+)

Left side:
- cinnamyl alcohol: CHEBI:17177; formula C9H10O, charge 0; SMILES OCC=Cc1ccccc1
- 2 x Fe(III)-[cytochrome c]: GENERIC:14399; reactive part Fe(3+) (CHEBI:29034)
Right side:
- cinnamaldehyde [3-phenylprop-2-enal]: CHEBI:142921; formula C9H8O, charge 0; SMILES O=CC=Cc1ccccc1
- 2 x Fe(II)-[cytochrome c]: GENERIC:10350; reactive part Fe(2+) (CHEBI:29033)
- 2 x H(+) [hydron]: CHEBI:15378; formula H, charge 1; SMILES [H+]
Reaction SMILES (left to right): OCC=CC1=CC=CC=C1.[Fe+3].[Fe+3]>>[H]C(C=O)=C([H])C1=CC=CC=C1.[Fe+2].[Fe+2].[H+].[H+]
Status: approved, chemically balanced.
Gene Ontology function: GO:0052934 alcohol dehydrogenase (cytochrome c) activity
Specific form of: a primary alcohol + 2 Fe(III)-[cytochrome c] = an aldehyde + 2 Fe(II)-[cytochrome c] + 2 H(+) (RHEA:51020)

Enzymes curated in Swiss-Prot (2 proteins, 1 organisms):
- Pseudomonas putida (strain ATCC 47054 / DSM 6125 / CFBP 8728 / NCIMB 11950 / KT2440): pedH, Quinoprotein alcohol dehydrogenase PedH (Q88JH0; physiological direction left-to-right; curator inference; PMID:28655819); pedE, Quinoprotein alcohol dehydrogenase PedE (Q88JH5; physiological direction left-to-right; curator inference; PMID:28655819)

Literature: PMID:28655819
